# yjzK to spoVIF operon

Organism: Bacillus subtilis 168
Source: SubtiWiki

Genes in order:
1. yjzK (BSU_11799): unknown
2. yjcZ (BSU_11809): unknown
3. spoVIF (BSU_11810): unknown
